dihydrolipoylprotein (Homo sapiens): relations recorded in Recon X
These relations were computed from reaction records, so a cited paper may support only one of the underlying steps.

dihydrolipoylprotein is produced from (6S)-5,6,7,8-tetrahydrofolate(2-) [PMID 15355973]; S(8)-aminomethyldihydrolipoylprotein [PMID 15355973]; lipoylprotein [PMID 15355973].
dihydrolipoylprotein is used to produce lipoylprotein [PMID 15355973].